Ankrah2021 - Genome scale metabolic model of Drosophila gut microbe Lactobacillus plantarum (BioModels MODEL2002040006): Glyoxylate and dicarboxylate metabolism
Organism: Lactiplantibacillus plantarum
3 reactions and 6 genes.

1. Phosphoglycolate phosphatase (PGLYCP), EC 3.1.3.18
   2-Phosphoglycolate + H2O -> Glycolate + Phosphate  (cytoplasm)
   Genes: LpDm1_1632 or LpDm1_1000 or LpDm1_0189

2. Glycolaldehyde dehydrogenase (GCALDD), EC 1.2.1.21
   Glycolaldehyde + H2O + NAD+ -> Glycolate + 2 H+ + NADH  (cytoplasm)
   Genes: non-geneassociatedreaction

3. L(+)-tartrate dehydratase (TARTD), EC 4.2.1.32
   L-tartarate -> H2O + Oxaloacetate  (cytoplasm)
   Genes: LpDm1_1136 and LpDm1_1135

Genes: LpDm1_1632, LpDm1_1000, LpDm1_0189, non-geneassociatedreaction, LpDm1_1136, LpDm1_1135